A compound

Properties
Formula: CH3SR

Reactions
Thiol + S-Adenosyl-L-methionine <=> this compound + S-Adenosyl-L-homocysteine (R01235, EC 2.1.1.9)

This compound is Methyl thioether.
KEGG compound C20791
Also called: Methyl sulfide

Comment
Generic compound in reaction hierarchy
Dimethyl sulfide (R = CH3)

Cross-references
PubChem: 254741258
